Organism: Homo sapiens
EC: 2.4.1.62

## Function
Involved in GM1/GD1B/GA1 ganglioside biosynthesis.

## Reactions catalysed
Uridine diphosphategalactose + Ganglioside GA2 (d18:1/9Z-18:1) => Uridine 5'-diphosphate + GA1
Uridine diphosphategalactose + Ganglioside GM2 (d18:1/24:0) => Uridine 5'-diphosphate + Ganglioside GM1 (18:1/20:0)
Uridine diphosphategalactose +  GD2 => Uridine 5'-diphosphate + GD1b
Uridine diphosphategalactose + GT2 => Uridine 5'-diphosphate + GT1c

Enzyme or complex: Beta-1,3-galactosyltransferase 4 (B3GALT4, UniProt O96024)